EC 4.2.3.22, germacradienol synthase (SABIO-RK enzyme)
Other names: (2E,6E)-farnesyl-diphosphate diphosphate-lyase [(1E,4S,5E,7R)-germacra-1(10),5-dien-11-ol-forming]; germacradienol/germacrene-D synthase; 2-trans,6-trans-farnesyl-diphosphate diphosphate-lyase [(1E,4S,5E,7R)-germacra-1(10),5-dien-11-ol-forming]
Class: Lyases > Carbon-oxygen lyases > Acting on phosphates

Reactions measured:
- H2O + trans,trans-Farnesyl diphosphate <-> Diphosphate + (1E,4S,5E,7R)-Germacra-1(10),5-dien-11-ol